Pathway figure: Anti-apoptotic and anti-inflammatory effects of Ginkgo biloba extract (EGb) and its constituents
Paper: Ginkgo Biloba and Long COVID: In Vivo and In Vitro Models for the Evaluation of Nanotherapeutic Efficacy. Thelma Akanchise, et al. Pharmaceutics. 2023 May;15(5). PMC10224264, F5
Automatic matches of the figure's words to Homo sapiens gene names (unchecked): CDK5, GSK3B, STAT1, STAT3

Caption: Schematic representation of the anti-apoptotic and anti-inflammatory effects of Ginkgo biloba extract (EGb) and its constituents. (1) Inhibition of ROS and suppression of the expression of pro-inflammatory mediators (e.g., COX-2 and NO) and pro-inflammatory cytokines (TNF-α, IL-6, and IL-1β) via the NF-κB signaling pathway. EGb can also inhibit the STAT 1/3 pathway. (2) Blocking of iNOS expression through a reduction in NO levels. (3) Inhibition of LPS-induced inflammatory response. (4) Prevention of mitochondrial oxidative stress by promoting the expression of anti-apoptotic proteins. (5) Inhibition of TLR4-NF-κB signaling through the PI3K/Akt pathway. (6) Prevention of the intracellular accumulation of p-Tau and cellular protection from Tau-hyperphosphorylation-related toxicity. (7) Blocking signaling pathways that involve CDK5, p38 MAPK, and GSK-3β. (8) Inhibition of NMDA and AMPA receptors, preventing the phosphorylation of c-Jun N-terminal kinase (JNK). (Created with BioRender)
